# Flaviolin
KEGG compound C18012
Also called: 2,5,7-Trihydroxy-1,4-naphthalenedione; 4,5,7-Trihydroxynaphthalene-1,2-dione

[Properties]
  Formula: C10H6O5
  Exact mass: 206.0215
  Mol weight: 206.15

[Reactions]
  2 Flaviolin + 2 Reduced ferredoxin + 2 H+ + Oxygen <=> 3,3'-Biflaviolin + 2 Oxidized ferredoxin + 2 H2O (R08912, EC 1.14.19.69, 1.14.21.7)
  2 Flaviolin + 2 Reduced ferredoxin + 2 H+ + Oxygen <=> 3,8'-Biflaviolin + 2 Oxidized ferredoxin + 2 H2O (R08913, EC 1.14.19.69, 1.14.21.7)
  Geranyl diphosphate + Flaviolin <=> 3-Linalylflaviolin + Diphosphate (R10969, EC 2.5.1.123)

[Classification]
  Lipids > PK  Polyketides > PK13 Aromatic polyketides > PK1302 Naphthalenes and naphthoquinones

[Cross-references]
  CAS: 479-05-0
  PubChem: 96024232
  ChEBI: 42646
  PDB-CCD: FLV[PDBj]
  J-GLOBAL: J12.547D
